Chymotrypsin (JAN/USP/INN)
KEGG drug D03484
Also called: Catarase (TN)

Efficacy
* Enzyme (proteolytic)

Classification
* Anatomical Therapeutic Chemical (ATC) classification > B BLOOD AND BLOOD FORMING ORGANS > B06 OTHER HEMATOLOGICAL AGENTS > B06A OTHER HEMATOLOGICAL AGENTS > B06AA Enzymes > B06AA04 Chymotrypsin
* Anatomical Therapeutic Chemical (ATC) classification > S SENSORY ORGANS > S01 OPHTHALMOLOGICALS > S01K SURGICAL AIDS > S01KX Other surgical aids > S01KX01 Chymotrypsin

Comment
* See Chymotrypsin [EC:3.4.21.1]
* ATC code: B06AA04 S01KX01

Cross-references
* CAS: 9004-07-3
* PubChem: 17397620
* NIKKAJI: J209.138K
